MNXR171560: reaction in the MetaNetX namespace

Reaction: CoA + cinerin II = (Z,S)-cinerolone + (1R,3R)-pyrethroyl-CoA
Mass and charge balanced.
Compounds:
- CoA (MNXM727276; chebi:57287), C21H32N7O16P3S, charge -4, SMILES CC(C)(COP(=O)([O-])OP(=O)([O-])OC[C@H]1O[C@@H](N2C=NC3=C2N=CN=C3N)[C@H](O)[C@@H]1OP(=O)([O-])[O-])[C@@H](O)C(=O)NCCC(=O)NCCS
- cinerin II (MNXM736644; chebi:3707), C21H28O5, charge 0, SMILES C/C=C\CC1=C(C)[C@@H](OC(=O)[C@@H]2[C@@H](/C=C(\C)C(=O)OC)C2(C)C)CC1=O
- (Z,S)-cinerolone (MNXM747402; chebi:143952), C10H14O2, charge 0, SMILES C/C=C\CC1=C(C)[C@@H](O)CC1=O
- (1R,3R)-pyrethroyl-CoA (MNXM747403; chebi:143953), C32H46N7O19P3S, charge -4, SMILES COC(=O)/C(C)=C/[C@@H]1[C@@H](C(=O)SCCNC(=O)CCNC(=O)[C@H](O)C(C)(C)COP(=O)([O-])OP(=O)([O-])OC[C@H]2O[C@@H](N3C=NC4=C3N=CN=C4N)[C@H](O)[C@@H]2OP(=O)([O-])[O-])C1(C)C

The same reaction in each source database:
- Rhea 60764: (Z,S)-cinerolone + (1R,3R)-pyrethroyl-CoA = cinerin II + CoA
